A 78773
Rattus norvegicus, Comparative Toxicogenomics Database, MeSH C082739

A 78773 results in decreased activity of protein:
- Alox5 (PMID 11529688)

Interactions in context:
- [[A 78773 co-treated with Calcimycin] results in decreased activity of ALOX5 protein] which results in decreased abundance of Leukotriene B4 (PMID 11529688)
